Glycolipid metabolism in Rattus norvegicus (Rat)

Class: Glycolipid metabolism

Member: Pancreatic lipase-related protein 2, gene Pnliprp2, UniProt P54318, EC 3.1.1.26, 3.1.1.3
  a triacylglycerol + H2O => a diacylglycerol + a fatty acid + H(+) [RHEA:12044] PMID:8656075, PMID:9822688
  a 1,2-diacyl-3-O-(beta-D-galactosyl)-sn-glycerol + 2 H2O => 3-beta-D-galactosyl-sn-glycerol + 2 a fatty acid + 2 H(+) [RHEA:13189] PMID:9822688
  1,2,3-tri-(9Z-octadecenoyl)-glycerol + H2O => di-(9Z)-octadecenoylglycerol + (9Z)-octadecenoate + H(+) [RHEA:38575] PMID:8656075
  di-(9Z)-octadecenoylglycerol + H2O => (9Z-octadecenoyl)-glycerol + (9Z)-octadecenoate + H(+) [RHEA:47868]
  (9Z-octadecenoyl)-glycerol + H2O => glycerol + (9Z)-octadecenoate + H(+) [RHEA:39955]
  1-(9Z-octadecenoyl)-glycerol + H2O => glycerol + (9Z)-octadecenoate + H(+) [RHEA:38487]
  1,2,3-tripropanoylglycerol + H2O => dipropanoylglycerol + propanoate + H(+) [RHEA:48024]
  1,2,3-tributanoylglycerol + H2O => dibutanoylglycerol + butanoate + H(+) [RHEA:40475] PMID:8656075
  1,2,3-trioctanoylglycerol + H2O => dioctanoylglycerol + octanoate + H(+) [RHEA:47864] PMID:8656075
  1,2-didecanoylglycerol + H2O => decanoylglycerol + decanoate + H(+) [RHEA:48596] PMID:9822688
  long chain 1,2-diacyl-3-O-beta-D-galactosyl-sn-glycerol + H2O => long chain acyl-3-O-beta-D-galactosyl-sn-glycerol + a fatty acid + H(+) [RHEA:48700]
  1,2-dioctanoyl-3-O-beta-D-galactosyl-sn-glycerol + H2O => octanoyl-3-(beta-D-galactosyl)-sn-glycerol + octanoate + H(+) [RHEA:48696]
  1,2-didodecanoyl-3-beta-D-galactosyl-sn-glycerol + H2O => dodecanoyl-3-beta-D-galactosyl-sn-glycerol + dodecanoate + H(+) [RHEA:48540] PMID:9822688
  1-beta-D-galactosyl-2,3-didodecanoyl-sn-glycerol + H2O => 1-beta-D-galactosyl-dodecanoyl-sn-glycerol + dodecanoate + H(+) [RHEA:48536]
  a 1,2-diacyl-3-O-[alpha-D-galactosyl-(1->6)-beta-D-galactosyl]-sn-glycerol + H2O => acyl-3-O-[alpha-D-galactosyl-(1->6)-beta-D-galactosyl]-sn-glycerol + a fatty acid + H(+) [RHEA:48372]
  long chain 1,2-diacyl-3-O-[alpha-D-galactosyl-(1->6)-beta-D-galactosyl]-sn-glycerol + H2O => long chain acyl-3-O-[alpha-D-galactosyl-(1->6)-beta-D-galactosyl]-sn-glycerol + a fatty acid + H(+) [RHEA:48708]
  1,2-dioctanoyl-3-O-[alpha-D-galactosyl-(1->6)-beta-D-galactosyl]-sn-glycerol + H2O => octanoyl-3-O-[alpha-D-galactosyl-(1->6)-beta-D-galactosyl]-sn-glycerol + octanoate + H(+) [RHEA:48692]
  1,2-didodecanoyl-3-O-[alpha-D-galactosyl-(1->6)-beta-D-galactosyl]-sn-glycerol + H2O => dodecanoyl-3-O-[alpha-D-galactosyl-(1->6)-beta-D-galactosyl]-sn-glycerol + dodecanoate + H(+) [RHEA:48516]
  a 1,2-diacyl-sn-glycero-3-phosphocholine + H2O => a monoacyl-sn-glycero-3-phosphocholine + a fatty acid + H(+) [RHEA:44664] PMID:8656075
  Regulation: CLPS stimulates triacylglycerol lipase activity. Triacylglycerol lipase activity is not inhibited by increasing bile salt concentration.
  Location: Secreted. Zymogen granule membrane; Peripheral membrane protein. Cell projection, neuron projection
  Evidence for the pathway: by similarity
